SNARE complex (Stx4, Stx6, Stx7, Vamp3, Vamp7, Vamp8, Vti1b)
Mus musculus, CORUM

SNARE (N-ethylmaleimide-sensitive factor attachment protein receptor) complexes are responsible for membrane fusion in the secretory pathway.

Functions: vesicle fusion; synaptic vesicle transport; synaptic vesicle exocytosis
Purification: coimmunoprecipitation
Reference: PMID 11278762

Subunits (7):
- Stx4a (syntaxin 4A (placental)): Syntaxin-4
- Stx6 (syntaxin 6): Syntaxin-6
- Stx7 (syntaxin 7): Syntaxin-7
- Vamp3 (vesicle-associated membrane protein 3): Vesicle-associated membrane protein 3 
- Vamp7 (vesicle-associated membrane protein 7): Vesicle-associated membrane protein 7 
- Vamp8 (vesicle-associated membrane protein 8): Vesicle-associated membrane protein 8
- Vti1b (vesicle transport through interaction with t-SNAREs 1B): Vesicle transport through interaction with t-SNAREs homolog 1B
